MNXR199138: 11alpha-hydroxy-9,15-dioxoprostanoate:NAD+ Delta13-oxidoreductase

Reaction: NADH + 15-oxoprostaglandin E1 + H(+) = NAD(+) + 13,14-dihydro-15-oxo-prostaglandin E1
Mass and charge balanced.
Compounds:
- NADH (MNXM10; chebi:57945), C21H27N7O14P2, charge -2, SMILES NC(=O)C1=CN([C@@H]2O[C@H](COP(=O)([O-])OP(=O)([O-])OC[C@H]3O[C@@H](N4C=NC5=C4N=CN=C5N)[C@H](O)[C@@H]3O)[C@@H](O)[C@H]2O)C=CC1
- 15-oxoprostaglandin E1 (MNXM1104200; chebi:57401), C20H31O5, charge -1, SMILES CCCCCC(=O)/C=C/[C@H]1[C@H](O)CC(=O)[C@@H]1CCCCCCC(=O)[O-]
- H(+) (MNXM1; mnx:PROTON), H, charge 1, SMILES [H+]
- NAD(+) (MNXM8; chebi:57540), C21H26N7O14P2, charge -1, SMILES NC(=O)C1=CC=C[N+]([C@@H]2O[C@H](COP(=O)([O-])OP(=O)([O-])OC[C@H]3O[C@@H](N4C=NC5=C4N=CN=C5N)[C@H](O)[C@@H]3O)[C@@H](O)[C@H]2O)=C1
- 13,14-dihydro-15-oxo-prostaglandin E1 (MNXM9690; chebi:133408), C20H33O5, charge -1, SMILES CCCCCC(=O)CC[C@H]1[C@H](O)CC(=O)[C@@H]1CCCCCCC(=O)[O-]
EC numbers: 1.3.1.48 (15-oxoprostaglandin 13-reductase)

The same reaction in each source database:
- KEGG R13041 (11alpha-hydroxy-9,15-dioxoprostanoate:NAD+ Delta13-oxidoreductase): 11alpha-Hydroxy-9,15-dioxoprostanoate + NAD+ <=> (13E)-11alpha-Hydroxy-9,15-dioxoprost-13-enoate + NADH + H+
